PCBD2: pathway-derived functional interactions
Reactome functional interaction network. Organism: Homo sapiens.

- PCBD2 is acted on by [expression control] CTCF, E2F1.